Organism: Homo sapiens

Complexes listed under this subunit:
1. FUBP1, [this subunit] [PDB; PDB:2kxh]
2. [this subunit] x2 [PDB; PDB:2qfj, PDB:3dxb, PDB:6lur, PDB:6slo, PDB:5kw6, PDB:5kw1, PDB:5kwq, PDB:7z3x]
3. HT_DM_Cluster36: SART1, DHX16, PRPF40A, RBM25, PRPF40B, SLC25A47, SLC25A48, CLVS1, SLC25A45, SNRNP27, ARGLU1, [this subunit] [Compleat; PMID 22036573]
4. cyclin-dependent protein kinase activating kinase holoenzyme complex: HSPD1, ERCC2, KDM5A, CCNH, HOXC10, [this subunit] [Compleat; PMID 8692842, 11445587]
5. HT_DM_Cluster52: RBM47, HNRNPR, SYNCRIP, KHDRBS3, PABPC4L, PABPC1, RBMS1, KHDRBS1, PABPC4, SART3, RBMS2, SF1, PABPC1L, PABPC1L2A, KHDRBS2, RBMS3, RBM15B, PABPC5, RBM15, MOV10, [this subunit], CHTOP [Compleat; PMID 22036573]

Subunit: PUF60